TRMT10B (Homo sapiens): relations recorded in Comparative Toxicogenomics Database
Gene-to-gene relations here were derived automatically, often by joining two papers through a shared chemical. They need not mean that one gene acts on the other.

TRMT10B has its expression controlled by NOG [PMID 27188386].
TRMT10B is affected by 2-palmitoylglycerol [PMID 37199045]; CGP 52608 [PMID 28238834]; CH-223191 [PMID 28655636]; N(alpha)-methyl-L-tryptophan [PMID 31054353]; Resveratrol [PMID 23557933]; amiodarone [PMID 19774075]; copper(II) sulfate [PMID 19549813]; dorsomorphin [PMID 27188386]; fulvestrant [PMID 31601247]; methyl methanesulfonate [PMID 23649840]; paracetamol [PMID 22230336, 26690555]; perfluorononanoic acid [PMID 32588087]; sodium arsenite [PMID 28595984, 34032870]; sunitinib [PMID 31533062]; temozolomide [PMID 31758290]; valproic acid [PMID 26272509, 27188386].
TRMT10B is in a complex with RORA.